Reaction: H2O + Lauroyl-EntB <-> Dodecanoate + EntB (SABIO-RK)

Escherichia coli: Thiolester hydrolases (EC 3.1.2), entB (P0ADI4), entH (P0A8Y8). Source: In vitro kinetic analysis of substrate specificity in enterobactin biosynthetic lower pathway enzymes provides insight into the biochemical function of the hot dog-fold thioesterase EntH (PMID 19119850).
  - Lauroyl-EntB + H2O => Dodecanoate + EntB; rate law Michaelis-Menten; recombinant; pH 7.5, 25 °C; Km(Lauroyl-EntB) 3.2e-05 ± 2e-06 M, kcat 0.019 ± 0.002 s^-1